Reaction: H2O + p-Nitrophenyl-N-acetyl-beta-chitopentaoside <-> N-Acetyl-beta-chitopentaoside + p-Nitrophenol (SABIO-RK)

Gallus gallus: lysozyme (EC 3.2.1.17), LYZ (P00698). Source: Pronounced activity of enzymes through the incorporation into the core of polyion complex micelles made from charged block copolymers (PMID 11389987).
  - p-Nitrophenyl-N-acetyl-beta-chitopentaoside + H2O => p-Nitrophenol + N-Acetyl-beta-chitopentaoside; tissue egg white; rate law Michaelis-Menten; pH 7.4, 25 °C; Vmax 5.44e-08 mol/s, Km(p-Nitrophenyl-N-acetyl-beta-chitopentaoside) 6.368e-05 M, concentration(p-Nitrophenyl-N-acetyl-beta-chitopentaoside) 0 to 0.1 M, concentration(unknown compound) 0.00014 M
  - p-Nitrophenyl-N-acetyl-beta-chitopentaoside + H2O => p-Nitrophenol + N-Acetyl-beta-chitopentaoside; tissue egg white; rate law Michaelis-Menten; pH 7.4, 25 °C; Km(p-Nitrophenyl-N-acetyl-beta-chitopentaoside) 0.0001464 M, concentration(unknown compound) 0.00014 M, concentration(p-Nitrophenyl-N-acetyl-beta-chitopentaoside) 0 to 0.1 M, Vmax 4.96e-08 mol/s
  - p-Nitrophenyl-N-acetyl-beta-chitopentaoside + H2O => p-Nitrophenol + N-Acetyl-beta-chitopentaoside; tissue egg white; rate law Michaelis-Menten; pH 7.4, 25 °C; concentration(unknown compound) 0.00014 M, Vmax 5.43e-08 mol/s, Km(p-Nitrophenyl-N-acetyl-beta-chitopentaoside) 4.39e-05 M, concentration(p-Nitrophenyl-N-acetyl-beta-chitopentaoside) 0 to 0.1 M
  - p-Nitrophenyl-N-acetyl-beta-chitopentaoside + H2O => p-Nitrophenol + N-Acetyl-beta-chitopentaoside; tissue egg white; rate law Michaelis-Menten; pH 7.4, 25 °C; Vmax 5.43e-08 mol/s, concentration(p-Nitrophenyl-N-acetyl-beta-chitopentaoside) 0 to 0.1 M, Km(p-Nitrophenyl-N-acetyl-beta-chitopentaoside) 3.734e-05 M, concentration(unknown compound) 0.00014 M
  - H2O + p-Nitrophenyl-N-acetyl-beta-chitopentaoside => p-Nitrophenol + N-Acetyl-beta-chitopentaoside; tissue egg white; rate law Michaelis-Menten; pH 7.4, 25 °C; Km(p-Nitrophenyl-N-acetyl-beta-chitopentaoside) 2.912e-05 M, concentration(unknown compound) 0.00014 M, Vmax 5.43e-08 mol/s, concentration(p-Nitrophenyl-N-acetyl-beta-chitopentaoside) 0 to 0.1 M